Cyclopeptide Biosynthesis

ModelSEED biochemistry holds 15 reactions in this class.

Broader classes: Antibiotic Biosynthesis; Secondary Metabolite Biosynthesis

Pathways whose reactions all fall in this class (2):
- apicidin biosynthesis (10 reactions)
- apicidin F biosynthesis (10 reactions)